Schematic diagram of NPY(1–36) expression and secretion in activated LX-2 cells and the signalling pathway involved
Expression of neuropeptide Y is increased in an activated human HSC cell line. Wufei Dai, et al. Sci Rep. 2019;9:9500. PMC6602956, F6

Schematic diagram of NPY(1–36) expression and secretion in activated LX-2 cells and the signalling pathway involved. Activated human immortalized hepatic stellate cells synthesize and release NPY(1–36). Both autocrine and exogenous NPY(1–36) induce fibrogenic responses via NPY1R and activate the mTOR/p70S6K/4EBP1 signalling pathway, further phosphorylating 4EBP1 and releasing eIF4E to initiate mRNA translation. The fibrogenic response can be blocked by either the selective NPY1R antagonist BIBP3226 or Lenti-sh-NPY1R. The speculated mechanism is circled with the grey dotted line.

Automatic matches of the figure's words to Homo sapiens gene names (unchecked): NPY, NPY1R, MTOR, EIF4E, ELF3
